The Tunneling Nanotube (TNT) Family (TC 1.L.1)

Transporter Classification Database family. Class 1: Channels/Pores; subclass 1.L: .

Animal cells have evolved different mechanisms to communicate with one another. In 2004, a new route of cell-to-cell communication mediated by tunneling nanotubes (TNT) was reported (Rustom et al., 2004). These membranous cell bridges form de novo between cells and mediate the intercellular transfer of organelles, plasma membrane components and cytoplasmic molecules. The characterization of TNT-like bridges from several cell types revealed variations in the cytoskeletal composition as well as in the modality by which they interconnect cells, suggesting that different subclasses may exist (Gerdes and Carvalho, 2008). Furthermore, the growing number of cell types for which TNT-like structures were detected, supports the view that they represent a general mechanism for functional connectivity between cells (Gerdes et al., 2007).

Gurke et al. (2008) discovered that TNTs facilitate the intercellular transport of various cellular components. The subsequent identification of TNT-like structures in numerous cell types revealed some structural diversity. At the same time it emerged that the direct transfer of cargo between cells is a common functional property, suggesting a general role of TNT-like structures in selective, long-range cell-to-cell communication.

Rustom (2009) noted that TNTs may mediate the intercellular spread of diverse pathogens. This phenomenon shows striking similarities to plant tissues, where cells are connected via membranous channels, called plasmodesmata. Hase et al. (2009) have provided evidence that the protein, M-Sec, promotes membrane nanotube formation by interacting with Ral and the exocyst complex.

Wang et al. (2010) noted that TNTs contain F-actin and mediate the bidirectional spread of electrical signals between TNT-connected normal rat kidney cells over distances of 10 to 70 μm. Similar results were obtained for other cell types, suggesting that electrical coupling via TNTs may be a widespread characteristic of animal cells. Strength of electrical coupling depended on the length and number of TNT connections. Several lines of evidence implicate a role for gap junctions in this long-distance electrical coupling: punctate connexin 43 immunoreactivity was frequently detected at one end of TNTs, and electrical coupling was voltage-sensitive and inhibited by meclofenamic acid, a gap-junction blocker. Cell types lacking gap junctions did not show TNT-dependent electrical coupling, which suggests that TNT-mediated electrical signals are transmitted through gap junctions at a membrane interface between the TNT and one cell of the connected pair.

A wide variety of cell types, including immune cells, interact via transient, long-distance membrane connections via tunnelling nanotubes (TNTs). Considerable heterogeneity in their structures, modes of formation and functional properties have emerged, suggesting the existence of distinct subclasses (Sowinski et al., 2011). Open-ended tunneling nanotubes allow for the trafficking of cytoplasmic materials (e.g. endocytic vesicles) and the transmission of calcium signals. Closed-ended membrane nanotubes do not connect the cytoplasms of two interacting cells, possibly because a junction exists within the nanotube or where the nanotube meets a cell body. Live cell imaging suggested that membrane nanotubes between T cells could present a novel route for HIV-1 transmission.

Inflammatory and leukemic cells and some viral infected lymphocytes exhibit TNTs. They may provide a mechanism for viral transmission, not only enhancing the transmission efficiency but also mediating the escape from antibody neutralization, leading persistent infection. Poly synapse, multi-tunneling nanotube, flower-like structures on cell surfaces have been observed, for example, in EB virus infected human leukemic cells (Wu et al. 2010).

TNTs are thin protrusions of the plasma membrane that allow direct physical connections of the plasma membranes between cells. The proposed functions for TNTs include the cell-to-cell transfer of large cellular structures such as membrane vesicles and organelles, as well as signal transduction molecules. TNT and TNT-related structures are thought to facilitate the intercellular spreading of virus and/or pathogenic proteins. Despite their contribution to normal cellular functions and importance in pathological conditions, M-Sec (also called TNFaip2) is a key molecule for TNT formation (Kimura et al. 2012). In cooperation with the RalA small GTPase and the exocyst complex, M-Sec can induce the formation of functional TNTs, indicating that the remodeling of the actin cytoskeleton and vesicle trafficking are involved in M-Sec-mediated TNT formation.

Conductive carbon nanotube (CNT) membranes with hydrophobic pores can be positively or negatively charged and are consequently capable of regulating the transport of nanoparticles across their channels by 'opening' or 'closing' them. The switch between penetration and rejection of nanoparticles through/by CNT membranes is of high efficiency and allows dynamic control. The underlying mechanism responsible for the controlled transmembrane transport is that CNT pore channels with different polarities can prompt or prevent the formation of their non-covalent interactions with charged nanoparticles, resulting in their rejection or penetration through the CNT membranes (Wei et al. 2015).

Quinn et al. 2016 discovered tunneling nanotube connections between myocytes and nonmyocytes in cardiac scar border tissue. Their results provided direct electrophysiological evidence of heterocellular electrical coupling in native myocardium and identified tunneling nanotubes as a probable mediator of electrical coupling localized to myocyte-nonmyocyte contacts in the heart. Microglia have been shown to rescue neurons from aggregate-induced neuronal dysfunction and death through tunneling nanotubes (Scheiblich et al. 2024).

RalGPS2 or of its PH-domain increases the number and the length of nanotubes, while the knock-down of RalGPS2 caused a strong reduction of these structures. Using a series of RalA mutants impaired in the interaction with different downstream components (Sec5, Exo84, RalBP1) D'Aloia et al. 2018 demonstrated that the interaction of RalA with Sec5 is required for TNTs formation. Further, RalGPS2 interacts with the transmembrane MHC class III protein leukocyte specific transcript 1 (LST1) and RalA, leading to the formation of a complex which promotes TNTs generation.

The reactions catalyzed by TNTs are:

Ions, molecules and organelles (cell1) ⇌ Ions, molecules and organelles (cell2)